# crhr2
Organism: Xenopus tropicalis

Ligands in cell-cell communication lists:
crh: listed by ConnectomeDB2025; inferred from the human pair; PMID 11123370, 15450949, 8536644
slc50a1 (Sugar transporter SWEET1): listed by ConnectomeDB2025; inferred from the human pair; PMID 11329063
ucn: listed by ConnectomeDB2025; PMID 11123370, 11416224, 15450949, 8612563, 9423932
ucn3: listed by ConnectomeDB2025; inferred from the human pair; PMID 11226328, 11329063, 11416224, 15450949